Regulator: KCNH2 (potassium voltage-gated channel subfamily H member 2)
Species: Homo sapiens
Database: CollecTRI2
Regulator class: other regulator or complex
Content: signed links from curated resources and from text mining of abstracts (ExTRI2); counts in brackets are statements of an increase or a decrease

Activated targets (1):
- NR4A1 (nuclear receptor subfamily 4 group A member 1): GOA; PMID 31146003
